Regulon: QorR regulon
Organism: Saccharopolyspora erythraea NRRL 2338
Source: RegPrecise 3
Regulator type: Transcription factor
Regulation mode: repressor
Size: 2 genes in 2 operons
Method: comparative genomics reconstruction; positions are relative to the first gene's start codon
Biological process: Energy metabolism
Regulator family: HxlR
Regulator locus tag: SACE_0812
Regulog: QorR - Frankineae/Propionibacterineae/Pseudonocardiaceae

Regulated operons:
Operon qorR
  Site: ACGGTATCGATTGGTAACCAG at -47 (score 4.8)
  qorR (SACE_0812): Redox-sensing transcriptional regulator QorR, HxlR family
Operon qorB
  Site: CTGGTTACCAATCGATACCGT at -51 (score 4.8)
  qorB (SACE_0813): Quinone oxidoreductase 2, NAD(P)H dependent (EC 1.6.5.2)
